Ras-related protein Rab-33B
KEGG ortholog K07920
Symbol: RAB33B

Pathways
Autophagy - animal (map04140)

Diseases
Smith-McCort dysplasia (H02497)

Functional classification
KEGG Orthology (KO) > Brite Hierarchies > Protein families: genetic information processing > Membrane trafficking
KEGG Orthology (KO) > Brite Hierarchies > Protein families: signaling and cellular processes > Exosome
KEGG Orthology (KO) > Brite Hierarchies > Protein families: signaling and cellular processes > GTP-binding proteins
Membrane trafficking > Endoplasmic reticulum (ER) - Golgi transport > Retrieval pathways > Rab GTPases
Membrane trafficking > Others > Specific organelles associated proteins > Auto phagosome
Exosome > Exosomal proteins > Exosomal proteins of colorectal cancer cells
GTP-binding proteins > Small (monomeric) G-proteins > Rab Family > Rab33

Genes in model organisms
Homo sapiens (human): RAB33B
Mus musculus (house mouse): Rab33b
Caenorhabditis elegans (nematode): rab-33
Rattus norvegicus (rat): Rab33b
Danio rerio (zebrafish): zgc:101559, rab33ba, rab33bb

References
Starr T et al. Rab33b and Rab6 are functionally overlapping regulators of Golgi homeostasis and trafficking. Traffic 11:626-36 (2010) doi:10.1111/j.1600-0854.2010.01051.x
